Reaction: 2 CTP (MNXM1103718) + ATP (MNXM3) + tRNA precursor (MNXM5965) = 3 diphosphate (MNXM11) + tRNA with a 3' CCA end (MNXM728032)
Not balanced or not checked.
Compounds:
- CTP (MNXM1103718; chebi:37563), C9H12N3O14P3, charge -4, SMILES NC1=NC(=O)N([C@@H]2O[C@H](COP(=O)([O-])OP(=O)([O-])OP(=O)([O-])[O-])[C@@H](O)[C@H]2O)C=C1
- ATP (MNXM3; chebi:30616), C10H12N5O13P3, charge -4, SMILES NC1=NC=NC2=C1N=CN2[C@@H]1O[C@H](COP(=O)([O-])OP(=O)([O-])OP(=O)([O-])[O-])[C@@H](O)[C@H]1O
- tRNA precursor (MNXM5965; chebi:10668), C15H25O16P2*3, charge 0, SMILES [*][C@@H]1O[C@H](COP(=O)(O)O[C@H]2[C@@H](O)[C@H]([*])O[C@@H]2COP(=O)(O)O[C@H]2[C@@H](O)[C@H]([*])O[C@@H]2CO)[C@@H](O)[C@H]1O
- diphosphate (MNXM11; chebi:33019), HO7P2, charge -3, SMILES [H]OP(=O)([O-])OP(=O)([O-])[O-]
- tRNA with a 3' CCA end (MNXM728032; chebi:82208), C38H53N11O30P4*2, charge 0, SMILES [*][C@@H]1O[C@H](CO)[C@@H](OP(=O)(O)OC[C@H]2O[C@@H]([*])[C@H](O)[C@@H]2OP(=O)(O)OC[C@H]2O[C@@H](N3C=CC(N)=NC3=O)[C@H](O)[C@@H]2OP(=O)(O)OC[C@H]2O[C@@H](N3C=CC(N)=NC3=O)[C@H](O)[C@@H]2OP(=O)(O)OC[C@H]2O[C@@H](N3C=NC4=C3N=CN=C4N)[C@H](O)[C@@H]2O)[C@H]1O

The same reaction in each source database:
- KEGG: tRNA precursor + 2 CTP + ATP <=> tRNA with a 3' CCA end + 3 Diphosphate

Names: CTP,CTP,ATP:tRNA cytidylyl,cytidylyl,adenylyltransferase; CCA tRNA nucleotidyltransferase
EC numbers: 2.7.7.72 (CCA tRNA nucleotidyltransferase)
Source identifiers: KEGG R09382
MetaNetX MNXR150527
